Reaction catalysed:
- (2R)-2-O-(alpha-D-mannosyl)-glycerate(out) + N(pros)-phospho-L-histidyl-[protein] = (2R)-2-O-(6-phospho-alpha-D-mannosyl)-glycerate(in) + L-histidyl-[protein]
Rhea reactions: (2R)-2-O-(alpha-D-mannosyl)-glycerate(out) + N(pros)-phospho-L-histidyl-[protein] = (2R)-2-O-(6-phospho-alpha-D-mannosyl)-glycerate(in) + L-histidyl-[protein] (RHEA:33307)

Swiss-Prot proteins (1 in 1 organisms):
- Escherichia coli (strain K12): mngA (P54745)

This is EC 2.7.1.195, protein-N(pi)-phosphohistidine--2-O-alpha-mannosyl-D-glycerate phosphotransferase.
Other names: 2-O-alpha-mannosyl-D-glycerate PTS permease
Class: Transferases (EC 2.-.-.-) > Transferring phosphorus-containing groups (EC 2.7.-.-) > Phosphotransferases with an alcohol group as acceptor (EC 2.7.1.-)
Comments:
- This enzyme is a component (known as enzyme II) of a phosphoenolpyruvate (PEP)-dependent, sugar transporting phosphotransferase system (PTS).
- The system, which is found only in prokaryotes, simultaneously transports its substrate from the periplasm or extracellular space into the cytoplasm and phosphorylates it.
- The phosphate donor, which is shared among the different systems, is a phospho-carrier protein of low molecular mass that has been phosphorylated by EC 2.7.3.9.
- Enzyme II, on the other hand, is specific for a particular substrate, although in some cases alternative substrates can be transported with lower efficiency.
- The reaction involves a successive transfer of the phosphate group to several amino acids within the enzyme before the final transfer to the substrate.
- Formerly EC 2.7.1.69.
